Curated chemical-gene interactions, Comparative Toxicogenomics Database
Organism: organism not stated

Interactions in context:
- the compound binds to and results in increased activity of NR1H4 protein (PMID 22540009)

Compound: Cholic Acid (MeSH D019826)
